Caption: PARP-1 and mitochondria in the excitotoxic cell death pathway. Ischemia produces both glutamate release and impaired glutamate reuptake, resulting in sustained action at NMDA-type glutamate receptors. This, in turn, triggers neuronal nitric oxide and superoxide production, by nNOS and NOX2, respectively. Both nitric oxide and superoxide can independently react with DNA, and they can also combine with each other to form the much more reactive compound, peroxynitrite. Extensive DNA damage induces extensive activation of poly(ADP-ribose) polymerase (PARP-1), which, in turn, causes mitochondrial depolarization and the onset of mitochondrial cell death programs. For simplicity, the diagram omits many regulatory factors and other contributory factors that influence excitotoxic cell death
Paper: Mitochondrial Dysfunction Induced by Nuclear Poly(ADP-Ribose) Polymerase-1: a Treatable Cause of Cell Death in Stroke. Paul Baxter, et al. Transl Stroke Res. ;5(1):136-144. PMC4034530, F1
Pathway figure: PARP-1 and mitochondria in the excitotoxic cell death pathway
